RAB27A: pathway-derived functional interactions
Reactome functional interaction network. Organism: Homo sapiens.

- RAB27A acts on [catalysis] INS.
- RAB27A is acted on by [catalysis] MADD.
- RAB27A is acted on by [expression control] RAD21.
- RAB27A is functionally linked, without direction, to [same complex, shared input] MLPH, MYO5A, MYRIP, SYTL2.
- RAB27A is functionally linked, without direction, to [same complex] CHM, CHML, GDI1, GDI2.